SNU13 (SGD:S000000752)
Organism: Saccharomyces cerevisiae S288C
Type: Gene Ontology causal activity model

Annotated activities:
- SNU13 has RNA binding [mutant phenotype: PMID 14730029]
- SNU13 has U3 snoRNA binding [direct assay: PMID 17631273]
- SNU13 has U4 snRNA binding [direct assay: PMID 17631273]
- SNU13 acts in mRNA splicing, via spliceosome [mutant phenotype: PMID 14730029]
- SNU13 acts in maturation of SSU-rRNA from tricistronic rRNA transcript (SSU-rRNA, 5.8S rRNA, LSU-rRNA) [mutant phenotype: PMID 14730029]
Other statements:
- SNU13 (located in nucleolus) [direct assay: PMID 10684247]
- SNU13 (part of U4/U6 x U5 tri-snRNP complex) [direct assay: PMID 10377396]
- SNU13 (part of box C/D methylation guide snoRNP complex) [direct assay: PMID 11081632]
- SNU13 (part of small-subunit processome) [direct assay: PMID 12068309]